A compound

## Properties
Formula: C22H30O4
Exact mass: 358.2144
Mol weight: 358.4712

The compound described above: 17beta-Hydroxyandrost-4-ene-3,11-dione propionate
KEGG compound C15009

## Cross-references
PubChem: 17396006
ChEBI: 79532
NIKKAJI: J2.791.526D
